Protein: DMAP1 (DNA methyltransferase 1 associated protein 1)
Organism: Homo sapiens
Source: PhosphoSitePlus regulatory sites
Protein type: Transcription, coactivator/corepressor
UniProt: Q9NPF5

Modified sites with a known effect (1):
- Y246 phosphorylation: EQVAEEEyLLQELRK | domain DMAP1 | function: methylation | process: carcinogenesis, induced; apoptosis, inhibited; transcription, induced | protein binding: BUB3 (disrupted) | other binding: DNA (disrupted) | note: methylation inhibited/ blocked | PMID 30553276
